Organism: Homo sapiens

Regulation collected from pathway and interaction resources:
- BIRC6+RPS27A complex activates [this gene product] [SIGNOR; PMID 34199813]
- BIRC6+UBA52 complex activates [this gene product] [SIGNOR; PMID 34199813]
- BIRC6+UBB complex activates [this gene product] [SIGNOR; PMID 34199813]
- BIRC6+UBC complex activates [this gene product] [SIGNOR; PMID 34199813]
- RPS27A+UBE2A complex activates [this gene product] [SIGNOR; PMID 34199813]
- RPS27A+UBE2B complex activates [this gene product] [SIGNOR; PMID 34199813]
- RPS27A+UBE2C complex activates [this gene product] [SIGNOR; PMID 34199813]
- RPS27A+UBE2D1 complex activates [this gene product] [SIGNOR; PMID 34199813]
- RPS27A+UBE2D2 complex activates [this gene product] [SIGNOR; PMID 34199813]
- RPS27A+UBE2D3 complex activates [this gene product] [SIGNOR; PMID 34199813]
- RPS27A+UBE2D4 complex activates [this gene product] [SIGNOR; PMID 34199813]
- RPS27A+UBE2E1 complex activates [this gene product] [SIGNOR; PMID 34199813]
- RPS27A+UBE2E2 complex activates [this gene product] [SIGNOR; PMID 34199813]
- RPS27A+UBE2E3 complex activates [this gene product] [SIGNOR; PMID 34199813]
- RPS27A+UBE2G1 complex activates [this gene product] [SIGNOR; PMID 34199813]
- RPS27A+UBE2G2 complex activates [this gene product] [SIGNOR; PMID 34199813]
- RPS27A+UBE2H complex activates [this gene product] [SIGNOR; PMID 34199813]
- RPS27A+UBE2I complex activates [this gene product] [SIGNOR; PMID 34199813]
- RPS27A+UBE2J1 complex activates [this gene product] [SIGNOR; PMID 34199813]
- RPS27A+UBE2J2 complex activates [this gene product] [SIGNOR; PMID 34199813]
- RPS27A+UBE2K complex activates [this gene product] [SIGNOR; PMID 34199813]
- RPS27A+UBE2L3 complex activates [this gene product] [SIGNOR; PMID 34199813]
- RPS27A+UBE2L5 complex activates [this gene product] [SIGNOR; PMID 34199813]
- RPS27A+UBE2L6 complex activates [this gene product] [SIGNOR; PMID 34199813]
- RPS27A+UBE2M complex activates [this gene product] [SIGNOR; PMID 34199813]
- RPS27A+UBE2N complex activates [this gene product] [SIGNOR; PMID 34199813]
- RPS27A+UBE2NL complex activates [this gene product] [SIGNOR; PMID 34199813]
- RPS27A+UBE2Q1 complex activates [this gene product] [SIGNOR; PMID 34199813]
- RPS27A+UBE2Q2 complex activates [this gene product] [SIGNOR; PMID 34199813]
- RPS27A+UBE2R2 complex activates [this gene product] [SIGNOR; PMID 34199813]
- RPS27A+UBE2S complex activates [this gene product] [SIGNOR; PMID 34199813]
- RPS27A+UBE2T complex activates [this gene product] [SIGNOR; PMID 34199813]
- RPS27A+UBE2U complex activates [this gene product] [SIGNOR; PMID 34199813]
- RPS27A+UBE2V1 complex activates [this gene product] [SIGNOR; PMID 34199813]
- RPS27A+UBE2V2 complex activates [this gene product] [SIGNOR; PMID 34199813]
- RPS27A+UBE2W complex activates [this gene product] [SIGNOR; PMID 34199813]
- RPS27A+UBE2Z complex activates [this gene product] [SIGNOR; PMID 34199813]
- UBA52+UBE2A complex activates [this gene product] [SIGNOR; PMID 34199813]
- UBA52+UBE2B complex activates [this gene product] [SIGNOR; PMID 34199813]
- UBA52+UBE2C complex activates [this gene product] [SIGNOR; PMID 34199813]
- UBA52+UBE2D1 complex activates [this gene product] [SIGNOR; PMID 34199813]
- UBA52+UBE2D2 complex activates [this gene product] [SIGNOR; PMID 34199813]
- UBA52+UBE2D3 complex activates [this gene product] [SIGNOR; PMID 34199813]
- UBA52+UBE2D4 complex activates [this gene product] [SIGNOR; PMID 34199813]
- UBA52+UBE2E1 complex activates [this gene product] [SIGNOR; PMID 34199813]
- UBA52+UBE2E2 complex activates [this gene product] [SIGNOR; PMID 34199813]
- UBA52+UBE2E3 complex activates [this gene product] [SIGNOR; PMID 34199813]
- UBA52+UBE2G1 complex activates [this gene product] [SIGNOR; PMID 34199813]
- UBA52+UBE2G2 complex activates [this gene product] [SIGNOR; PMID 34199813]
- UBA52+UBE2H complex activates [this gene product] [SIGNOR; PMID 34199813]
- UBA52+UBE2I complex activates [this gene product] [SIGNOR; PMID 34199813]
- UBA52+UBE2J1 complex activates [this gene product] [SIGNOR; PMID 34199813]
- UBA52+UBE2J2 complex activates [this gene product] [SIGNOR; PMID 34199813]
- UBA52+UBE2K complex activates [this gene product] [SIGNOR; PMID 34199813]
- UBA52+UBE2L3 complex activates [this gene product] [SIGNOR; PMID 34199813]
- UBA52+UBE2L5 complex activates [this gene product] [SIGNOR; PMID 34199813]
- UBA52+UBE2L6 complex activates [this gene product] [SIGNOR; PMID 34199813]
- UBA52+UBE2M complex activates [this gene product] [SIGNOR; PMID 34199813]
- UBA52+UBE2N complex activates [this gene product] [SIGNOR; PMID 34199813]
- UBA52+UBE2NL complex activates [this gene product] [SIGNOR; PMID 34199813]
- UBA52+UBE2Q1 complex activates [this gene product] [SIGNOR; PMID 34199813]
- UBA52+UBE2Q2 complex activates [this gene product] [SIGNOR; PMID 34199813]
- UBA52+UBE2R2 complex activates [this gene product] [SIGNOR; PMID 34199813]
- UBA52+UBE2S complex activates [this gene product] [SIGNOR; PMID 34199813]
- UBA52+UBE2T complex activates [this gene product] [SIGNOR; PMID 34199813]
- UBA52+UBE2U complex activates [this gene product] [SIGNOR; PMID 34199813]
- UBA52+UBE2V1 complex activates [this gene product] [SIGNOR; PMID 34199813]
- UBA52+UBE2V2 complex activates [this gene product] [SIGNOR; PMID 34199813]
- UBA52+UBE2W complex activates [this gene product] [SIGNOR; PMID 34199813]
- UBA52+UBE2Z complex activates [this gene product] [SIGNOR; PMID 34199813]
- UBB+UBE2A complex activates [this gene product] [SIGNOR; PMID 34199813]
- UBB+UBE2B complex activates [this gene product] [SIGNOR; PMID 34199813]
- UBB+UBE2C complex activates [this gene product] [SIGNOR; PMID 34199813]
- UBB+UBE2D1 complex activates [this gene product] [SIGNOR; PMID 34199813]
- UBB+UBE2D2 complex activates [this gene product] [SIGNOR; PMID 34199813]
- UBB+UBE2D3 complex activates [this gene product] [SIGNOR; PMID 34199813]
- UBB+UBE2D4 complex activates [this gene product] [SIGNOR; PMID 34199813]
- UBB+UBE2E1 complex activates [this gene product] [SIGNOR; PMID 34199813]
- UBB+UBE2E2 complex activates [this gene product] [SIGNOR; PMID 34199813]
- UBB+UBE2E3 complex activates [this gene product] [SIGNOR; PMID 34199813]
- UBB+UBE2G1 complex activates [this gene product] [SIGNOR; PMID 34199813]
- UBB+UBE2G2 complex activates [this gene product] [SIGNOR; PMID 34199813]
- UBB+UBE2H complex activates [this gene product] [SIGNOR; PMID 34199813]
- UBB+UBE2I complex activates [this gene product] [SIGNOR; PMID 34199813]
- UBB+UBE2J1 complex activates [this gene product] [SIGNOR; PMID 34199813]
- UBB+UBE2J2 complex activates [this gene product] [SIGNOR; PMID 34199813]
- UBB+UBE2K complex activates [this gene product] [SIGNOR; PMID 34199813]
- UBB+UBE2L3 complex activates [this gene product] [SIGNOR; PMID 34199813]
- UBB+UBE2L5 complex activates [this gene product] [SIGNOR; PMID 34199813]
- UBB+UBE2L6 complex activates [this gene product] [SIGNOR; PMID 34199813]
- UBB+UBE2M complex activates [this gene product] [SIGNOR; PMID 34199813]
- UBB+UBE2N complex activates [this gene product] [SIGNOR; PMID 34199813]
- UBB+UBE2NL complex activates [this gene product] [SIGNOR; PMID 34199813]
- UBB+UBE2Q1 complex activates [this gene product] [SIGNOR; PMID 34199813]
- UBB+UBE2Q2 complex activates [this gene product] [SIGNOR; PMID 34199813]
- UBB+UBE2R2 complex activates [this gene product] [SIGNOR; PMID 34199813]
- UBB+UBE2S complex activates [this gene product] [SIGNOR; PMID 34199813]
- UBB+UBE2T complex activates [this gene product] [SIGNOR; PMID 34199813]
- UBB+UBE2U complex activates [this gene product] [SIGNOR; PMID 34199813]
- UBB+UBE2V1 complex activates [this gene product] [SIGNOR; PMID 34199813]
- UBB+UBE2V2 complex activates [this gene product] [SIGNOR; PMID 34199813]
- UBB+UBE2W complex activates [this gene product] [SIGNOR; PMID 34199813]
- UBB+UBE2Z complex activates [this gene product] [SIGNOR; PMID 34199813]
- UBC+UBE2A complex activates [this gene product] [SIGNOR; PMID 34199813]
- UBC+UBE2B complex activates [this gene product] [SIGNOR; PMID 34199813]
- UBC+UBE2C complex activates [this gene product] [SIGNOR; PMID 34199813]
- UBC+UBE2D1 complex activates [this gene product] [SIGNOR; PMID 34199813]
- UBC+UBE2D2 complex activates [this gene product] [SIGNOR; PMID 34199813]
- UBC+UBE2D3 complex activates [this gene product] [SIGNOR; PMID 34199813]
- UBC+UBE2D4 complex activates [this gene product] [SIGNOR; PMID 34199813]
- UBC+UBE2E1 complex activates [this gene product] [SIGNOR; PMID 34199813]
- UBC+UBE2E2 complex activates [this gene product] [SIGNOR; PMID 34199813]
- UBC+UBE2E3 complex activates [this gene product] [SIGNOR; PMID 34199813]
- UBC+UBE2G1 complex activates [this gene product] [SIGNOR; PMID 34199813]
- UBC+UBE2G2 complex activates [this gene product] [SIGNOR; PMID 34199813]
- UBC+UBE2H complex activates [this gene product] [SIGNOR; PMID 34199813]
- UBC+UBE2I complex activates [this gene product] [SIGNOR; PMID 34199813]
- UBC+UBE2J1 complex activates [this gene product] [SIGNOR; PMID 34199813]
- UBC+UBE2J2 complex activates [this gene product] [SIGNOR; PMID 34199813]
- UBC+UBE2K complex activates [this gene product] [SIGNOR; PMID 34199813]
- UBC+UBE2L3 complex activates [this gene product] [SIGNOR; PMID 34199813]
- UBC+UBE2L5 complex activates [this gene product] [SIGNOR; PMID 34199813]
- UBC+UBE2L6 complex activates [this gene product] [SIGNOR; PMID 34199813]
- UBC+UBE2M complex activates [this gene product] [SIGNOR; PMID 34199813]
- UBC+UBE2N complex activates [this gene product] [SIGNOR; PMID 34199813]
- UBC+UBE2NL complex activates [this gene product] [SIGNOR; PMID 34199813]
- UBC+UBE2Q1 complex activates [this gene product] [SIGNOR; PMID 34199813]
- UBC+UBE2Q2 complex activates [this gene product] [SIGNOR; PMID 34199813]
- UBC+UBE2R2 complex activates [this gene product] [SIGNOR; PMID 34199813]
- UBC+UBE2S complex activates [this gene product] [SIGNOR; PMID 34199813]
- UBC+UBE2T complex activates [this gene product] [SIGNOR; PMID 34199813]
- UBC+UBE2U complex activates [this gene product] [SIGNOR; PMID 34199813]
- UBC+UBE2V1 complex activates [this gene product] [SIGNOR; PMID 34199813]
- UBC+UBE2V2 complex activates [this gene product] [SIGNOR; PMID 34199813]
- UBC+UBE2W complex activates [this gene product] [SIGNOR; PMID 34199813]
- UBC+UBE2Z complex activates [this gene product] [SIGNOR; PMID 34199813]

Intercellular roles and location: intracellular

Target: RNF212B
Identifier: A8MTL3
Protein name: E3 ubiquitin-protein ligase RNF212B